Organism: Saccharomyces cerevisiae S288C

Components:
1. IPI1 (Pre-rRNA-processing protein IPI1, UniProt P38803)
2. RIX1 (Pre-rRNA-processing protein RIX1, UniProt P38883)
3. IPI3 (Pre-rRNA-processing protein IPI3, UniProt P53877)

Evidence: physical interaction evidence used in manual assertion (ECO:0000353); intact:EBI-2430137

Complex: RIX1 complex
Complex Portal accession: CPX-1711

Required for 3-prime maturation of the 5.8 S rRNA, a late pre-rRNA processing step. May also play an essential role in ATP-dependent maturation and nuclear export of nascent 60S subunits from the nucleoplasm to the cytoplasm.

Gene Ontology: rRNA 3'-end processing (GO:0031125); ribosomal large subunit assembly (GO:0000027); ribosomal subunit export from nucleus (GO:0000054); Rix1 complex (GO:0097344)